Pathway figure: Hepatocellular carcinoma development in the Mat1a knockout mouse
Paper: Methionine adenosyltransferases in liver cancer. Ben Murray, et al. World J Gastroenterol. 2019 Aug 21;25(31):4300-4319. PMC6710175, F3
Candidate Homo sapiens genes, from OCR of the figure and alias matching: CYP2E1, PHB1, BCL2

Caption: Mechanisms of hepatocellular carcinoma development in the Mat1a knockout mouse. Multiple mechanisms are known to influence hepatocellular carcinoma development in the Mat1a-KO mouse. These include: oxidative stress due to lower GSH levels and higher CYP2E1 expression; mitochondrial dysfunction due to reduced PHB1 and increased mitochondrial CYP2E1 levels; increased sumoylation, stabilizing MATα2, which acts as a transcription factor to enhance BCL-2 transcription as well as directly interacting with BCL-2 leading to its stabilization; enhanced activation of the LKB1/AMPK pathway which leads to the cytoplasmic translocation of HuR from nucleus and subsequent stabilization of cyclins; aberrant activation of ERK which promotes uncontrolled cell growth; enhanced genomic instability due to DNA hypomethylation and impaired DNA repair machinery and increased number of liver cancer stem cells with tumorigenic potential.
